erythritol biosynthesis II (MetaCyc pathway; reactions matched in BKMS-react)

1. meso-erythritol + NAD+ = D-erythrose + NADH
   enzyme: apiose 1-reductase (EC 1.1.1.114); alcohol dehydrogenase (NADP+) (EC 1.1.1.2) [Homo sapiens AKR1A1, AKR7A3; Mus musculus Akr1a1; Saccharomyces cerevisiae S288C ADH6, ADH7, YPR1; Escherichia coli K-12 ahr, dkgA, dkgB, gpr, yahK, yeaE, yqhD]; aldose reductase (EC 1.1.1.21) [Homo sapiens AKR1B1; Mus musculus Akr1b7, Akr1b8, Akr1b1; Saccharomyces cerevisiae S288C GRE3]
   note: natural substrates
   ids: MetaCyc RXN-23191_WOP; BRENDA BS187059
2. D-erythrose-4-phosphate + H2O = D-erythrose + phosphate
   enzyme:  (EC 3.1.3); sugar-phosphatase (EC 3.1.3.23) [Escherichia coli K-12 hxpA, hxpB, ybiV, yidA, yigL; Bacillus subtilis subsp. subtilis str. 168 araL]; inositol-phosphate phosphatase (EC 3.1.3.25) [Homo sapiens IMPA1, IMPA2; Mus musculus Impa1, Impa2; Saccharomyces cerevisiae S288C INM1, INM2; Escherichia coli K-12 suhB; Arabidopsis thaliana HISN7, IMPL1, VTC4; Bacillus subtilis subsp. subtilis str. 168 suhB]; sugar-terminal-phosphatase (EC 3.1.3.58)
   note: natural substrates
   ids: MetaCyc RXN-23190; BRENDA BS360898
3. D-erythrose + NADPH = erythritol + NADP+
   enzyme: L-xylulose reductase (EC 1.1.1.10) [Homo sapiens DCXR; Mus musculus Dcxr]; alcohol dehydrogenase (NADP+) (EC 1.1.1.2) [Homo sapiens AKR1A1, AKR7A3; Mus musculus Akr1a1; Saccharomyces cerevisiae S288C ADH6, ADH7, YPR1; Escherichia coli K-12 ahr, dkgA, dkgB, gpr, yahK, yeaE, yqhD]; aldose reductase (EC 1.1.1.21) [Homo sapiens AKR1B1; Mus musculus Akr1b7, Akr1b8, Akr1b1; Saccharomyces cerevisiae S288C GRE3]; D-xylose reductase [NAD(P)H] (EC 1.1.1.307); D-xylose reductase (NADH) (EC 1.1.1.430) [Saccharomyces cerevisiae S288C GRE3]; D-xylose reductase (NADPH) (EC 1.1.1.431) [Saccharomyces cerevisiae S288C GRE3]; glycerol dehydrogenase (NADP+) (EC 1.1.1.72)
   note: natural substrates
   ids: MetaCyc RXN-23191; SABIO-RK 6740; BRENDA BS187753
Gene names in square brackets are Swiss-Prot proteins with that EC number.